ATP8B1: pathway-derived functional interactions
Reactome functional interaction network. Organism: Homo sapiens.

- ATP8B1 is acted on by [expression control] CEBPB, HDAC2, JUN, SPI1.